MNXR200344: reaction in the MetaNetX namespace

Reaction: haptoxanthin (MNXM1560051) + 2 a reduced ferredoxin [iron-sulfur] cluster (MNXM169) + 2 H(+) (MNXM1) + O2 (MNXM735438) = phaneroxanthin (MNXM1560052) + 2 an oxidized ferredoxin [iron-sulfur] cluster (MNXM178) + H2O (WATER)
Mass and charge balanced.
EC numbers: 1.14.15

The same reaction in each source database:
- MetaCyc RXN-23872: haptoxanthin + 2 a reduced ferredoxin [iron-sulfur] cluster + 2 H+ + dioxygen => phaneroxanthin + 2 an oxidized ferredoxin [iron-sulfur] cluster + H2O
